NKG2D Natural Killer Cell Receptor—A Short Description and Potential Clinical Applications
NKG2D Natural Killer Cell Receptor—A Short Description and Potential Clinical Applications. Jagoda Siemaszko, et al. Cells. 2021 Jun;10(6):1420. PMC8229527, F1

Activation of NKG2D-related pathways. NKG2D binding with its ligand activates several molecular pathways in NK cells, which is provided by the DAP10 signaling molecule. Cytotoxicity of NK cells may be activated through phospholipase C Gamma 2 (PLCγ2), c-Jun-NH (2)-terminal kinase (JNK) and phosphatidylinositol 3-hydroxy kinase PI3K. Granule release is activated by the PLCγ2 and PI3K pathways. The JAK-STAT5 (Janus kinase 2-Signal Transducer and Activator of Transcription 5) pathway results in cytokine release.

Candidate Homo sapiens genes, from OCR of the figure and alias matching: VAV1, PLCG2, DAP, JAK2
